Reaction: NADH (MNXM10) + L-histidine (MNXM1107769) = L-histidinal (MNXM735455) + NAD(+) (MNXM8)
Not balanced or not checked.

The same reaction in each source database:
- ModelSEED: NAD + L-Histidinal = NADH + L-Histidine

Names: HISTALDEHYD-RXN; reac_414

Source identifiers: ModelSEED rxn30696
MetaNetX MNXR179354
